Text mining of the figure suggests these Homo sapiens genes: LPL, APOC3, TG

Caption: LPL-independent pathway in FCS and treatment with APOC3 antisense therapy.APOC3, apolipoprotein C3; apoC-III, apolipoprotein C-III; FCS, familial chylomicronemia syndrome; LPL, lipoprotein lipase; TG, triglyceride; TRL, TG-rich lipoprotein; VLDL, very-low-density lipoprotein
Paper: Clinical considerations for the treatment of patients with familial chylomicronemia syndrome using a hepatic-targeted APOC3 antisense oligonucleotide. Archna Bajaj, et al. Am J Prev Cardiol. 2025 Dec;24(NA). PMC12686656, F2
Pathway figure: LPL-independent pathway in FCS and treatment with APOC3 antisense therapy
